Organism: Escherichia coli K-12 MG1655
EC: 3.2.1.-
General function: cell wall organization
Specific function: Flagellum-specific muramidase which hydrolyzes the peptidoglycan layer to assemble the rod structure in the periplasmic space.

Gene Ontology:
Function: amidase activity; bacterial-type flagellum; bacterial-type flagellum assembly; bacterial-type flagellum-dependent cell motility; cell wall organization; hydrolase activity, acting on glycosyl bonds; periplasmic space

Protein: Peptidoglycan hydrolase FlgJ (flgJ, b1081, UniProt P75942)